IKBKG (Homo sapiens): relations recorded in Comparative Toxicogenomics Database
Pathway Commons computed the links between genes from records about chemicals. Many just mean that two genes share a chemical or a treatment in the cited papers.

IKBKG changes the state of AKT1 [PMID 13678960, 15996891, 16303314, 30296409]; RELA [PMID 7739562, 7878466, 8601309, 9135156, 9150141, 9252186 and 24 more].
IKBKG has its expression controlled by TNF [PMID 30096344]; TNFSF10 [PMID 16450389].
IKBKG has its state changed by AKR1C3 [PMID 21910479, 30296409]; AKR7A2 [PMID 21910479, 30296409]; ALB [PMID 11961005, 30296409]; ALOX5 [PMID 10698703, 30296409]; AOC3 [PMID 16081681, 30296409]; APP [PMID 12192006, 24276282, 30296409]; ATP7A [PMID 29058724, 30296409]; CAT [PMID 7491977, 9825118, 11297530, 11641398, 18930813, 19231354 and 7 more]; CCAR1 [PMID 32024692]; CSF2 [PMID 30296409, 37871686]; CYP1A1 [PMID 25061110, 30296409]; CYP1A2 [PMID 25061110, 30296409]; CYP2C9 [PMID 25061110, 30296409]; CYP2D6 [PMID 25061110, 30296409]; CYP2E1 [PMID 25061110, 30296409]; CYP3A4 [PMID 25061110, 30296409]; CYP4A11 [PMID 25061110, 30296409]; DCXR [PMID 28595002, 30296409]; GPX1 [PMID 8824885, 30296409]; HTN3 [PMID 18975018, 30296409]; IAPP [PMID 23793354, 30296409]; IFNG [PMID 24518246, 30296409]; IGF1 [PMID 22843358, 30296409]; IL13 [PMID 24518246, 30296409]; IL1B [PMID 10802230, 30296409].
IKBKG has its state changed by INS [PMID 22031853, 30296409]; NQO1 [PMID 9343371, 15044633, 30296409]; OGA; POR [PMID 20561902, 21215309, 25061110, 27558805, 29058724, 30296409]; PRDX1 [PMID 30296409]; PRKCD [PMID 25523949, 30296409]; PRKN [PMID 31705926]; PRNP [PMID 17112476, 30296409]; RELA; SIRT6 [PMID 30296409, 36356655]; SLC45A4 [PMID 29058724, 30296409]; SNCA [PMID 30296409]; SOD1 [PMID 8824885, 30296409]; SOD2 [PMID 10464329, 11297530, 12538496, 16162655, 16910777, 18930813 and 5 more]; TNF [PMID 7534305, 9374527, 9430227, 10795740, 10802230, 10958661 and 9 more]; VEGFA [PMID 30296409, 31162603].
IKBKG is affected by (-)-epigallocatechin 3-gallate [PMID 22079256]; 17beta-estradiol [PMID 18556351]; Arsenic Trioxide [PMID 19763917]; Copper [PMID 20971185]; Delta(9)-tetrahydrocannabinol [PMID 30807757]; FR900359 [PMID 37730182]; JWH-133 [PMID 30807757]; N(alpha)-methyl-L-tryptophan [PMID 22595364, 31054353]; N-tosyl-L-phenylalanyl chloromethyl ketone [PMID 17136479]; Resveratrol [PMID 21188121, 23452621, 25692777]; acrolein [PMID 32699268]; acrylamide [PMID 32763439]; aflatoxin B1 [PMID 27153756]; all-trans-retinoic acid [PMID 33167477]; alpha-pinene [PMID 32699268]; aristolochic acid A [PMID 33212167]; benzo[a]pyrene [PMID 19770486, 22316170, 26238291, 27901495]; bis(2-ethylhexyl) phthalate [PMID 28412506]; bisphenol A [PMID 21786754, 30816183, 30903817]; bisphenol F [PMID 34186270]; cadmium atom [PMID 35301059]; cadmium dichloride [PMID 12160620]; cannabidiol [PMID 30096889]; capsiate [PMID 12115659]; carbamazepine [PMID 24752500].
IKBKG is affected by carmustine [PMID 15980968]; carnosic acid [PMID 31705926]; chloroquine [PMID 26116531]; chlorpromazine [PMID 15924885]; copper(II) chloride [PMID 17211630]; copper(II) sulfate [PMID 19549813]; curcumin [PMID 23452621]; diclofenac [PMID 24752500]; dioxygen [PMID 23452621]; doxorubicin [PMID 32024692]; enzyme inhibitor [PMID 23301498]; hydrogen peroxide [PMID 30296409]; ivermectin [PMID 32959892]; lipopolysaccharide [PMID 17053167]; methotrexate [PMID 21678067]; niclosamide [PMID 26116531]; o-anisidine [PMID 28089782]; ozone [PMID 32699268, 35430440]; paracetamol [PMID 21420995, 30723492]; paraquat [PMID 34097952]; phorbol 13-acetate 12-myristate [PMID 12115659]; potassium chromate [PMID 22079256]; rotenone [PMID 33512557, 35187747]; silver molecular entity [PMID 30096344]; sodium arsenite [PMID 16322246, 17451858, 20886546, 25270620, 29361514, 34032870].
IKBKG is affected by sulforaphane [PMID 31838189]; valproic acid [PMID 29154799, 29501571]; volatile organic compound [PMID 32699268]; vorinostat [PMID 16450389, 19509267].
IKBKG is in a complex with AKT1; ATM; MTOR.